Text mining of the figure suggests these Homo sapiens genes: TYK2, JAK1, CGAS, IRF3, CD28, CD80, MYD88, IRF7, HBZ, IFI16

Caption: Innate immune regulation of cGAS‐STING‐mediated immune pathways by the host or viral elements. Regulation of cGAS‐mediated immune pathways include i) neutralization of viral nucleic acids, capsid, and proteins by host elements, ii) inhibition of DNA binding to cGAS by viral proteins, iii) inhibition of cGAS activity, cGAS downstream signaling, and its expression by viral‐encoded proteins, phosphorylation, methylation and autophagy, iv) inhibition, blockade, and activity prevention of cGAMP, STING‐TBK1, IRF3/7, NF‐κB, ISGs, IFNs, JAK/STAT signaling pathway, and other cytokines by several viral‐encoded proteins and host elements. Additionally, cGAS is indispensable for cGAS‐STING‐mediated antitumor immunity by superior cross‐presentation of tumor‐related antigens to CD8 T‐cells or CTLs. SOCS, suppressor of cytokine signaling; IFNAR, IFN‐α/β receptor; CTL, cytotoxic T‐cell; CD, cluster of differentiation; Ub, ubiquitin.
Paper: Regulation of cGAS‐Mediated Immune Responses and Immunotherapy. Abdullah F. U. H. Saeed, et al. Adv Sci (Weinh). 2020 Mar;7(6):1902599. PMC7080523, Figure 4
Pathway figure: Innate immune regulation of cGAS‐STING‐mediated immune pathways by the host or viral elements
